Pathway figure: Mechanisms of FPP cyclization catalyzed by Alpha-bisabolol synthase (AaBOS) and the penta-substituted mutant AaBOS-M2
Paper: Structural and Chemical Biology of Terpenoid Cyclases. David W. Christianson. Chem Rev. 2017 Sep 13;117(17):11570-11648. PMC5599884, F48
Candidate Homo sapiens genes, from OCR of the figure and alias matching: POMC, PPOX

Caption: Mechanisms of FPP cyclization catalyzed by α-bisabolol synthase (AaBOS) and the penta-substituted mutant AaBOS-M2. These reaction sequences are compared with the reactions catalyzed by the related sesquiterpene cyclase amorphadiene synthase (AaADS). Artemisinin is a well-known antimalarial drug, and its biosynthetic pathway is highlighted in gray. Numbered products are trans-α-bisabolene (1), cis-γ-bisabolene (2), cis-α-bisabolene (3), and β-bisabolene (4). Reprinted with permission from ref (). Copyright 2013 Biochemical Society.
